24-hydroxycholesterol
Mus musculus, Comparative Toxicogenomics Database, MeSH C044563

Interactions in context:
- CYP39A1 protein results in increased metabolism of 24-hydroxycholesterol (PMID 10748047)
